# PRMT2-RXRA complex

Organism: Homo sapiens
Source: CORUM
Cell line: in vitro
Purification: gst pull down
Reference: PMID 12039952

The presence of the ligand 9-cis-retinoic acid does not significantly affect the interaction between PRMT2 and retinoic acid receptor RXR-alpha (RXRX).

Subunits (2):
- PRMT2 (protein arginine methyltransferase 2): Protein arginine N-methyltransferase 2
- RXRA (retinoid X receptor alpha): Retinoic acid receptor RXR-alpha

Functions: nucleus
